N-desbutyldronedarone
Rattus norvegicus, Comparative Toxicogenomics Database, MeSH C000609888

Effects on cell and tissue processes:
- N-desbutyldronedarone results in decreased carnitine O-palmitoyltransferase activity, in Myocytes, Cardiac, Cell Line, Mitochondria (PMID 29385569)
- 11,12-epoxy-5,8,14-eicosatrienoic acid inhibits the reaction [N-desbutyldronedarone results in increased negative regulation of mitochondrial ATP synthesis coupled electron transport], in Myocytes, Cardiac, Cell Line, Mitochondria (PMID 29385569)
- 14,15-epoxy-5,8,11-eicosatrienoic acid inhibits the reaction [N-desbutyldronedarone results in increased negative regulation of mitochondrial ATP synthesis coupled electron transport], in Myocytes, Cardiac, Cell Line, Mitochondria (PMID 29385569)
- N-desbutyldronedarone results in increased negative regulation of mitochondrial ATP synthesis coupled electron transport, in Myocytes, Cardiac, Cell Line, Mitochondria (PMID 29385569)
- 11,12-epoxy-5,8,14-eicosatrienoic acid inhibits the reaction [N-desbutyldronedarone results in increased negative regulation of mitochondrial membrane potential], in Myocytes, Cardiac, Cell Line, Mitochondria (PMID 29385569)
- 14,15-epoxy-5,8,11-eicosatrienoic acid inhibits the reaction [N-desbutyldronedarone results in increased negative regulation of mitochondrial membrane potential], in Myocytes, Cardiac, Cell Line, Mitochondria (PMID 29385569)
- 5-hydroxydecanoic acid inhibits the reaction [11,12-epoxy-5,8,14-eicosatrienoic acid inhibits the reaction [N-desbutyldronedarone results in increased negative regulation of mitochondrial membrane potential]], in Myocytes, Cardiac, Cell Line, Mitochondria (PMID 29385569)
- 5-hydroxydecanoic acid inhibits the reaction [14,15-epoxy-5,8,11-eicosatrienoic acid inhibits the reaction [N-desbutyldronedarone results in increased negative regulation of mitochondrial membrane potential]], in Myocytes, Cardiac, Cell Line, Mitochondria (PMID 29385569)
- N-desbutyldronedarone results in increased negative regulation of mitochondrial membrane potential, in Myocytes, Cardiac, Cell Line, Mitochondria (PMID 29385569)
